Organism: Prochlorococcus marinus (strain SARG / CCMP1375 / SS120)

Sub-pathway: (S)-dihydroorotate from bicarbonate
Step 2 of 3: Aspartate carbamoyltransferase catalytic subunit, gene pyrB (Pro_0262), UniProt Q7VDV6, EC 2.1.3.2
  carbamoyl phosphate + L-aspartate = N-carbamoyl-L-aspartate + phosphate + H(+) [RHEA:20013]
  Evidence for the pathway: by sequence model

Sub-pathway: UMP from orotate
Step 1 of 2: Orotate phosphoribosyltransferase, gene pyrE (Pro_0307), UniProt Q7VDR1, EC 2.4.2.10
  orotidine 5'-phosphate + diphosphate = orotate + 5-phospho-alpha-D-ribose 1-diphosphate [RHEA:10380]
  Cofactors: Mg(2+)
  Evidence for the pathway: by sequence model
Step 2 of 2: Orotidine 5'-phosphate decarboxylase, gene pyrF (Pro_1409), UniProt Q7VAP8, EC 4.1.1.23
  orotidine 5'-phosphate + H(+) = UMP + CO2 [RHEA:11596]
  Evidence for the pathway: by sequence model

Pathway: UMP biosynthesis via de novo pathway (pyrimidine metabolism) in Prochlorococcus marinus (strain SARG / CCMP1375 / SS120).
